MNXR200894: reaction in the MetaNetX namespace

Reaction: malonyl-CoA + kaempferol 3-O-beta-D-glucoside = kaempferol 3-O-(6-O-malonyl-beta-D-glucoside) + CoA
Mass and charge balanced.
Compounds:
- malonyl-CoA (MNXM1106093; chebi:57384), C24H33N7O19P3S, charge -5, SMILES CC(C)(COP(=O)([O-])OP(=O)([O-])OC[C@H]1O[C@@H](N2C=NC3=C2N=CN=C3N)[C@H](O)[C@@H]1OP(=O)([O-])[O-])[C@@H](O)C(=O)NCCC(=O)NCCSC(=O)CC(=O)[O-]
- kaempferol 3-O-beta-D-glucoside (MNXM1371610; chebi:169942), C21H19O11, charge -1, SMILES O=C1C(O[C@@H]2O[C@H](CO)[C@@H](O)[C@H](O)[C@H]2O)=C(C2=CC=C(O)C=C2)OC2=C1C(O)=CC([O-])=C2
- kaempferol 3-O-(6-O-malonyl-beta-D-glucoside) (MNXM527623; chebi:169943), C24H20O14, charge -2, SMILES O=C([O-])CC(=O)OC[C@H]1O[C@@H](OC2=C(C3=CC=C(O)C=C3)OC3=C(C2=O)C(O)=CC([O-])=C3)[C@H](O)[C@@H](O)[C@@H]1O
- CoA (MNXM727276; chebi:57287), C21H32N7O16P3S, charge -4, SMILES CC(C)(COP(=O)([O-])OP(=O)([O-])OC[C@H]1O[C@@H](N2C=NC3=C2N=CN=C3N)[C@H](O)[C@@H]1OP(=O)([O-])[O-])[C@@H](O)C(=O)NCCC(=O)NCCS

The same reaction in each source database:
- Rhea 67336: kaempferol 3-O-beta-D-glucoside + malonyl-CoA = kaempferol 3-O-(6-O-malonyl-beta-D-glucoside) + CoA
